Pathway figure: The biotin biosynthesis pathway in bacteria
Paper: Conservation of the Biotin Regulon and the BirA Regulatory Signal in Eubacteria and Archaea. Dmitry A. Rodionov, et al. Genome Res. 2002 Oct;12(10):1507-1516. PMC187538, F1
